4,6-dimorpholino-N-(4-nitrophenyl)-1,3,5-triazin-2-amine
organism not stated, Comparative Toxicogenomics Database, MeSH C577756

4,6-dimorpholino-N-(4-nitrophenyl)-1,3,5-triazin-2-amine results in decreased activity of protein:
- MTOR (PMID 35460826)
